Ankrah2021 - Genome scale metabolic model of Drosophila gut microbe Lactobacillus plantarum (BioModels MODEL2002040006): Pyrimidine metabolism (deoxyribonucleotide phosphorylation)
Organism: Lactiplantibacillus plantarum
4 reactions and 6 genes.

1. Ribonucleoside-diphosphate reductase (CDP) (RNDR3), EC 1.17.4.1
   CDP + Reduced thioredoxin => dCDP + H2O + Oxidized thioredoxin  (cytoplasm)
   Genes: LpDm1_0825 and LpDm1_0826 and LpDm1_0654

2. Cytidylate kinase (dCMP) (CYTK2), EC 2.7.4.14
   ADP + dCDP <=> ATP + dCMP  (cytoplasm)
   Genes: LpDm1_2663

3. DCMP deaminase (DCMPDA), EC 3.5.4.12
   dCMP + H2O + H+ => dUMP + Ammonium  (cytoplasm)
   Genes: LpDm1_0396

4. Ribonucleoside triphosphate reductase  CTP (RNTR3), EC 1.17.4.2
   CTP + Reduced thioredoxin => dCTP + H2O + Oxidized thioredoxin  (cytoplasm)
   Genes: LpDm1_0654 or LpDm1_1882

Genes: LpDm1_0825, LpDm1_0826, LpDm1_0654, LpDm1_2663, LpDm1_0396, LpDm1_1882